Organism: Homo sapiens
Source: PhosphoSitePlus regulatory sites

Modified sites with a known effect (3):
- Y773 phosphorylation: DTANNPLyKEATSTF | domain Integrin_b_cyt | function: activity, induced; molecular association, regulation; intracellular localization; protein processing; protein conformation; activity, inhibited | process: cell adhesion, induced; cell motility, altered; cytoskeletal reorganization; cell adhesion, altered | protein binding: Pyk2 (induced); GRB2 (induced); PVR (disrupted); talin 1 (disrupted); tensin 1 iso1 (induced); DOK1 (induced); VAV1 (induced) | PMID 10330414; 11723131; 14996908; 15695828; 15699036; 16935858; 17473008; 18156175; 18364349; 21956114; 8631894
- S778 phosphorylation: PLYKEATsTFTNITY | domain Integrin_b_cyt | function: molecular association, regulation; protein conformation; activity, inhibited | process: cell motility, altered; cell adhesion, altered | protein binding: ITGA4 (disrupted) | PMID 10330414; 18806263
- Y785 phosphorylation: STFTNITyRGT____ | domain Integrin_b_cyt | function: molecular association, regulation; intracellular localization; protein processing; activity, inhibited | process: cytoskeletal reorganization; cell adhesion, altered | protein binding: GRB2 (induced); kindlin-2 (disrupted); SHC1 (induced); tensin 1 iso1 (induced) | PMID 11723131; 14996908; 15699036; 16935858; 17473008; 20702409; 8631894

Protein: ITGB3 (integrin subunit beta 3)
Protein type: Cell adhesion; Membrane protein, integral; Motility/polarity/chemotaxis
UniProt: P05106
